3,7-dideoxy-D-threo-hepto-2,6-diuolosonate (cpd40053) in ModelSEED biochemistry

formula C7H9O6, charge -1; SMILES CC(=O)[C@@H](O)[C@H](O)CC(=O)C(=O)[O-]; InChIKey JBJFMONKIKZMPK-INEUFUBQSA-M

Synonyms: (4R,5S)-4,5-dihydroxy-2,6-dioxoheptanoate

ChEBI 58868

Formed in:
- H2O + NAD + 2-Amino-3,7-dideoxy-D-threo-hept-6-ulosonic acid <=> NADH + NH3 + H+ + 3,7-dideoxy-D-threo-hepto-2,6-diuolosonate (rxn49732)
Consumed in:
- 3,7-dideoxy-D-threo-hepto-2,6-diuolosonate => 5-Dehydroquinate (rxn49733)